transglutaminase 2
Class: enzyme
Family: Transglutaminases
Genes: human TGM2; mouse Tgm2; rat Tgm2

Ligands:
- ERW1041E (inhibitor, inhibition; pIC50 5.8; human; PMID 29689097)
- JAK3 inhibitor IV (inhibitor, inhibition; pIC50 8.0; human; PMID 18804034)
- compound 11 [PMID: 37449845] (inhibitor, inhibition; pKd 4.2; human; PMID 37449845)
- vilagletistat (inhibitor, inhibition; pIC50 7.3; human; PMID 35626704)